5'-Phospho-D-1-ribulosylformimine (cpd12740) in ModelSEED biochemistry

Formed in:
- L-Glutamate + D-erythro-imidazol-glycerol-phosphate <=> L-Glutamine + 5'-Phospho-D-1-ribulosylformimine (rxn06724, EC 2.6.1.-)
- H2O + phosphoribulosylformimino-AICAR-phosphate <=> AICAR + 5'-Phospho-D-1-ribulosylformimine (rxn06761, EC 3.5.1.-)